Candidate Homo sapiens genes, from OCR of the figure and alias matching: TLR4, IL6, GPR18

Caption: Schematic illustration depicting the protective effect of XFBD, which reduces the release of inflammatory factors IL-1β, IL-6, and TNF-α by activating GPR18 through the inhibition of the NF-κB and C/EBP-δ-signaling pathways while suppressing gasdermin-d-mediated pyroptosis
Paper: Xuanfei Baidu Decoction
Alleviated Sepsis-Induced
ALI by Modulating Gut Microbial Homeostasis and Promoting Inflammation
Resolution: Bioinformatics and Experimental Study. Lei Yang, et al. ACS Omega. 2025 Apr 08;10(13). PMC11983172, F11
Pathway figure: Xuanfei Baidu Decoction Alleviated Sepsis-Induced ALI by Modulating Gut Microbial Homeostasis and Promoting Inflammation Resolution: Bioinformatics and Experimental Study
